Enzyme: vraS
Species: Staphylococcus aureus
Database: iPTMnet
Note: the organism is that of the substrates

Substrates (phosphorylation sites) (1):
- vraS: H156 (UniProt); PMID 21173175
